Organism: Bos taurus
Type: enzyme
General function: Secondary metabolites biosynthesis, transport and catabolism

## Associated metabolites
Iron; Heme

Protein: Cytochrome P450 subfamily IIE polypeptide 1 (gene CYP2E1, UniProt Q2TBV4, BMDBP01529)